Pathway figure: Proposed interaction of AQP1 with Wnt/ Beta-catenin signalling and cadherin-catenin complex
Paper: Role of Aquaporin 1 Signalling in Cancer Development and Progression. Yoko Tomita, et al. Int J Mol Sci. 2017 Feb;18(2):299. PMC5343835, F3
Possible Homo sapiens genes, matched automatically to the figure's text: LRP6, LRP5, CDH1, CTNNB1, AQP1, GSK3B, APC, CCND1

Caption: Proposed interaction of AQP1 with Wnt/ β-catenin signalling and cadherin-catenin complex. Interaction of AQP1 with β-catenin negates its proteasomal degradation augmenting Wnt signalling pathway. Once transported to nucleus, β-catenin serves as a co-activator for TCF to activate Wnt responsive genes including those responsible for tumorigenesis such as c-Myc, cyclin D1, c-Jun and FRA1. AQP1 also stabilises cadherin/β-catenin/Lin-7/F-actin complex to enhance migratory and invasive capacity of tumour cells. Given the co-immunoprecipitation with β-catenin, it is proposed FAK is a part of cadherin-catenin complex [].
